Caption: Bacterial polyamines and decarboxylated S-adenosylmethionine pathway for spermidine biosynthesis. A, aminopropyl groups are shown in red; aminobutyl groups are shown in blue. B, biosynthesis of spermidine from putrescine by transfer of an aminopropyl group from decarboxylated S-adenosylmethionine.
Paper: Alternative Spermidine Biosynthetic Route Is Critical for Growth of Campylobacter jejuni and Is the Dominant Polyamine Pathway in Human Gut Microbiota. Colin C. Hanfrey, et al. J Biol Chem. 2011 Dec 16;286(50):43301-43312. PMC3234850, FIGURE 1
Pathway figure: Bacterial polyamines and decarboxylated S-adenosylmethionine pathway for spermidine biosynthesis
